L-histidine biosynthesis in Psychrobacter cryohalolentis (strain ATCC BAA-1226 / DSM 17306 / VKM B-2378 / K5)

Class: Amino-acid biosynthesis

Sub-pathway: L-histidine from 5-phospho-alpha-D-ribose 1-diphosphate
Step 1 of 9: ATP phosphoribosyltransferase regulatory subunit, gene hisZ (Pcryo_0644), UniProt Q1QD26
  Location: Cytoplasm
  Function: Required for the first step of histidine biosynthesis. May allow the feedback regulation of ATP phosphoribosyltransferase activity by histidine.
  Evidence for the pathway: by sequence model
Step 4 of 9: 1-(5-phosphoribosyl)-5-[(5-phosphoribosylamino)methylideneamino] imidazole-4-carboxamide isomerase, gene hisA (Pcryo_2423), UniProt Q1Q803, EC 5.3.1.16
  1-(5-phospho-beta-D-ribosyl)-5-[(5-phospho-beta-D-ribosylamino)methylideneamino]imidazole-4-carboxamide = 5-[(5-phospho-1-deoxy-D-ribulos-1-ylimino)methylamino]-1-(5-phospho-beta-D-ribosyl)imidazole-4-carboxamide [RHEA:15469]
  Location: Cytoplasm
  Evidence for the pathway: by sequence model
Step 5 of 9: Imidazole glycerol phosphate synthase subunit HisF, gene hisF (Pcryo_2391), UniProt Q1Q835, EC 4.3.2.10
  5-[(5-phospho-1-deoxy-D-ribulos-1-ylimino)methylamino]-1-(5-phospho-beta-D-ribosyl)imidazole-4-carboxamide + L-glutamine = D-erythro-1-(imidazol-4-yl)glycerol 3-phosphate + 5-amino-1-(5-phospho-beta-D-ribosyl)imidazole-4-carboxamide + L-glutamate + H(+) [RHEA:24793]
  Location: Cytoplasm
  Function: IGPS catalyzes the conversion of PRFAR and glutamine to IGP, AICAR and glutamate. The HisF subunit catalyzes the cyclization activity that produces IGP and AICAR from PRFAR using the ammonia provided by the HisH subunit.
  Evidence for the pathway: by sequence model
